Pathway figure: Regulation of FGF signaling
Paper: Cellular Signaling by Fibroblast Growth Factors (FGFs) and Their Receptors (FGFRs) in Male Reproduction. Leanne M. Cotton, et al. Endocr Rev. 2008 Apr;29(2):193-216. PMC2528845, Figure 3

Caption: Regulation of FGF signaling. The stimulation of FGFR by FGF ligands results in the activation of specific downstream target genes. Among the targets of the FGF signaling pathway are several feedback inhibitors, which are involved in the attenuation of FGF signaling and are part of the FGF synexpression group. Spry acts at the level of Grb2 and/or the level of Raf. Sef and XFLRT3 are both located at the membrane and can interact directly with FGFR. Sef functions as a negative regulator, whereas XFLRT3 enhances FGF signaling resulting in the phosphorylation of the MAPK ERK. Sef has also been shown to affect the phosphorylation of the MAPK cascade, either at the level of ERK or by preventing the phosphorylation of ERK by MEK (). MKP3 negatively regulates FGF signaling by dephosphorylation of activated ERK. P, Phosphorylation. [Adapted from Ref. with permission from Elsevier.]
